HGF Signaling in Keratinocytes (SBML model, repository KevinJChen/cellcollective) (part 2 of 2)

Publication: PMID 22962472

- p38 [cytosol]: symbol S_45; initial 0; levels 0-1. Mitogen-activated protein kinase 14 UniProt ID: Q16539
- cJUN [cytosol]: symbol S_46; initial 0; levels 0-1. v-jun sarcoma virus 17 oncogene homolog UniProt ID: P05412 Gene Name: JUN Gene ID: 3725
- AP1 [cytosol]: symbol S_47; initial 0; levels 0-1. Sub unit of homo- or heterodimer protein: Ap1 UniProt ID: P05412
- Erk [cytosol]: symbol S_48; initial 0; levels 0-1. mitogen-activated protein kinase Mitogen-activated protein kinase 1 UniProt ID: P28482
- CellMigration [cytosol]: symbol S_49; initial 0; levels 0-1. Represents a cell migration event [1].
- PI3K [cytosol]: symbol S_51; initial 0; levels 0-1. phosphoinositide-3-kinase catalytic, alpha polypeptide (PIK3CA) UniProt Accession ID: P42336 catalytic, beta polypeptide (PIK3CB) UniProt Accessio
- Elk1 [cytosol]: symbol S_52; initial 0; levels 0-1. ETS domain-containing protein Elk1 Uniprot ID: P19419 Gene Name: ELK1 Gene ID: 2002
- DOCK180 [cytosol]: symbol S_53; initial 0; levels 0-1. Dedicator of cytokinesis 1 [Homo sapiens(human)] U
- Ras [cytosol]: symbol S_54; initial 0; levels 0-1
- Shc [cytosol]: symbol S_55; initial 0; levels 0-1. Src homology 2 domain containing transforming protein 1 UniProt ID:P29353 Gene Name: SHC1 Gene ID: 6464
- Mekk7 [cytosol]: symbol S_56; initial 0; levels 0-1. Mitogen-activated protein kinase kinase kinase 7 [ Homo sapiens (human) ] UniProt ID:&
- cMYC [cytosol]: symbol S_57; initial 0; levels 0-1. v-myc myelocytomatosis viral oncogene homolog UniProt ID: P01106
- ETS [cytosol]: symbol S_58; initial 0; levels 0-1. v-ets avian erythroblastosis virus E26 oncogene homolog 1 [
- JNK [cytosol]: symbol S_59; initial 0; levels 0-1. Depending on the model, this node may represent JNK1, JNK2, or JNK3. JNK1 Uniprot ID: P45984 JNK2 Uniprot ID: P45983 JNK3 Uniprot ID: P53779 In the case of EGFR ErbB Signaling models, this node represents JNK1 [1].
- cFOS [cytosol]: symbol S_60; initial 0; levels 0-1. Proto-oncogene c-Fos UniProt ID: P01100 Gene Name: FOS Gene ID: 23
- CDKN1A [cytosol]: symbol S_61; initial 0; levels 0-1. Cyclin-dependent kinase inhibitor 1A (p21, Cip1) [Homo sapiens (human)]
- Rap1 [cytosol]: symbol S_62; initial 0; levels 0-1
- C3G [cytosol]: symbol S_63; initial 0; levels 0-1. Rap guanine nucleotide exchange factor (GEF) 1 [Homo sapiens (human)]
- Mek [cytosol]: symbol S_64; initial 0; levels 0-1. mitogen-activated protein kinase kinase 1 MAP2K5: UniProt Accession ID: Q13163 MAP2K6: UniProt Accession ID: P52564 MAP2K3: UniProt Accession ID: P467
- MMP1_10 [cytosol]: symbol S_65; initial 0; levels 0-1. Matrix metallopeptidase 1 (interstitial collagenase) [Homo sapiens (human)]
- Mkk3 [cytosol]: symbol S_66; initial 0; levels 0-1. Mitogen-activated protein kinase kinase 3 [Homo sapiens(human)]
- EGR1 [cytosol]: symbol S_68; initial 0; levels 0-1. Early growth response 1 [Homo sapiens (human)]

Logical rules
- Mekk4 [cytosol]: level 1 if S_9 = 1; otherwise 0
   inputs: Cdc42_Rac1 [cytosol] (activates)
   Cdc42/Rac1 activates Mekk4 [1].
- ECM [cytosol]: level 1 if S_65 = 1; otherwise 0
   inputs: MMP1_10 [cytosol] (activates)
   MMP1_10 activates ECM [1].
- PTGS2 [cytosol]: level 1 if S_60 = 1 and S_46 = 1 or S_32 = 1; otherwise 0
   inputs: cJUN [cytosol] (activates), cFOS [cytosol] (activates), ATF2 [cytosol] (activates)
   PTGS2 can be activated by either the presence of both cJUN and cFOS, or the presence of ATF2 [1].
- EGFR [cytosol]: level 1 if S_19 = 1 or S_41 = 1; otherwise 0
   inputs: HBEGF [cytosol] (activates), EGF [extracellular] (activates)
   HBEGF activates EGFR [1].
- IP3 [cytosol]: level 1 if S_18 = 1; otherwise 0
   inputs: PLC_g [cytosol] (activates)
   PLC gamma activates IP3 [1].
- MLK3 [cytosol]: level 1 if S_9 = 1; otherwise 0
   inputs: Cdc42_Rac1 [cytosol] (activates)
   Cdc42/Rac1 activates MLK3 [1].
- IL8 [cytosol]: level 1 if S_48 = 1 or S_45 = 1; otherwise 0
   inputs: Erk [cytosol] (activates), p38 [cytosol] (activates)
   Erk or p38 can each activate IL8 [1].
- Cdc42_Rac1 [cytosol]: level 1 if S_34 = 1 and S_54 = 1 and S_53 = 1; otherwise 0
   inputs: Akt [cytosol] (activates), Ras [cytosol] (activates), DOCK180 [cytosol] (activates)
   Akt, DOCK 180 and Ras are all required for CDC42/Rac1 activation [1].
- RSK [cytosol]: level 1 if S_48 = 1; otherwise 0
   inputs: Erk [cytosol] (activates)
   Erk activates Rsk [1].
- Mkk4 [cytosol]: level 1 if S_15 = 1 or S_1 = 1 or S_6 = 1; otherwise 0
   inputs: MLK3 [cytosol] (activates), Mekk1 [cytosol] (activates), Mekk4 [cytosol] (activates)
   MLK3, Mekk1, or Mekk4 could activate Mkk4 [1].
- Grb2 [cytosol]: level 1 if S_55 = 1; otherwise 0
   inputs: Shc [cytosol] (activates)
   Shc activates Grb2 [1].
- PKC [cytosol]: level 1 if S_24 = 1 and S_35 = 1 and not (S_50 = 1); otherwise 0
   inputs: AKAP12 [extracellular] (inhibits), DAG [cytosol] (activates), Ca [cytosol] (activates)
   Ca and DAG are both required to activate PKC, but AKAP12 inhibits PKC and is dominant over both activators [1].
- Mekk1 [cytosol]: level 1 if S_9 = 1; otherwise 0
   inputs: Cdc42_Rac1 [cytosol] (activates)
   Cdc42/Rac1 activates Mekk1 [1].
- Fak [cytosol]: level 1 if S_17 = 1 and S_62 = 1 and not (S_14 = 1); otherwise 0
   inputs: Integrins [cytosol] (activates), Rap1 [cytosol] (activates), PTEN [extracellular] (inhibits)
   Rap1 and integrins are both required for activation of FAK. PTEN deactivates FAK and is positive over both activators [1].
- Integrins [cytosol]: level 1 if S_2 = 1; otherwise 0
   inputs: ECM [cytosol] (activates)
   ECM activates integrins [1].
- PLC_g [cytosol]: level 1 if S_4 = 1 or S_36 = 1; otherwise 0
   inputs: EGFR [cytosol] (activates), MET [cytosol] (activates)
   EGFR or MET can activate PLC gamma [1].
- HBEGF [cytosol]: level 1 if S_48 = 1 or S_45 = 1; otherwise 0
   inputs: Erk [cytosol] (activates), p38 [cytosol] (activates)
   Erk and p38 can each activate HBEGF [1].
- CTGF [cytosol]: level 1 if S_45 = 1 or S_48 = 1; otherwise 0
   inputs: Erk [cytosol] (activates), p38 [cytosol] (activates)
   Erk and p38 can each activate CTGF [1].
- CREB [cytosol]: level 1 if S_10 = 1; otherwise 0
   inputs: RSK [cytosol] (activates)
   RSK activates CREB [1].
- STAT3 [cytosol]: level 1 if S_48 = 1; otherwise 0
   inputs: Erk [cytosol] (activates)
   Erk activates stat3 [1].
- Plasmin [cytosol]: level 1 if S_37 = 1 and S_67 = 1; otherwise 0
   inputs: PAI-1 [extracellular] (activates), uPA [cytosol] (activates)
   PAI-1 and uPA activate plasmin [1].
- DAG [cytosol]: level 1 if S_18 = 1; otherwise 0
   inputs: PLC_g [cytosol] (activates)
   PLCg activates DAG [1].
- Proliferation [cytosol]: level 1 if S_27 = 1 and S_43 = 1; otherwise 0
   inputs: CyclinD [cytosol] (activates), CDK2 [cytosol] (activates)
   CDK2 and CyclinD are both required for cell proliferation [1].
- PAK2 [cytosol]: level 1 if S_9 = 1; otherwise 0
   inputs: Cdc42_Rac1 [cytosol] (activates)
   Cdc42/Rac1 activates PAK2 [1].
- CDK2 [cytosol]: level 1 if S_43 = 1 and (not (S_29 = 1) or not (S_61 = 1)); otherwise 0
   inputs: CyclinD [cytosol] (activates), CDKN2A [cytosol] (inhibits), CDKN1A [cytosol] (inhibits)
   CyclinD activates CDK2 when CDKN1A or CDKN2A are inactive. [1].
- PAK3 [cytosol]: level 1 if S_9 = 1; otherwise 0
   inputs: Cdc42_Rac1 [cytosol] (activates)
   Cdc42/Rac1 activates PAK3 [1].
- CDKN2A [cytosol]: level 1 if S_52 = 1 or S_58 = 1; otherwise 0
   inputs: ETS [cytosol] (activates), Elk1 [cytosol] (activates)
   Elk1 or ETS can activate CDKN2A [1].
- CRKL [cytosol]: level 1 if S_12 = 1; otherwise 0
   inputs: Grb2 [cytosol] (activates)
   Grb2 activates CRKL [1].
- uPAR [cytosol]: level 1 if S_47 = 1; otherwise 0
   inputs: AP1 [cytosol] (activates)
   AP1 activates uPAR [1].
- ATF2 [cytosol]: level 1 if S_59 = 1 and S_45 = 1; otherwise 0
   inputs: p38 [cytosol] (activates), JNK [cytosol] (activates)
   JNK and p38 are both required to activate ATF2 [1].
- PAK1 [cytosol]: level 1 if S_9 = 1; otherwise 0
   inputs: Cdc42_Rac1 [cytosol] (activates)
   Cdc42/Rac1 activates PAK1 [1].
- Akt [cytosol]: level 1 if S_51 = 1 and not (S_14 = 1); otherwise 0
   inputs: PI3K [cytosol] (activates), PTEN [extracellular] (inhibits)
   PI3K activates Akt, while PTEN inhibits Akt and is dominant over PI3K [1].
- Ca [cytosol]: level 1 if S_5 = 1; otherwise 0
   inputs: IP3 [cytosol] (activates)
   IP3 activates Ca [1].
- MET [cytosol]: level 1 if S_7 = 1; otherwise 0
   inputs: HGF [extracellular] (activates)
   HGF activates MET [1].
- uPA [cytosol]: level 1 if S_31 = 1; otherwise 0
   inputs: uPAR [cytosol] (activates)
   uPAR activates uPA [1].
- SOS [cytosol]: level 1 if S_12 = 1; otherwise 0
   inputs: Grb2 [cytosol] (activates)
   Grb2 activates SOS [1].
- CCL20 [cytosol]: level 1 if S_48 = 1; otherwise 0
   inputs: Erk [cytosol] (activates)
   ERK activates CCL20 [1].
- Raf [cytosol]: level 1 if S_54 = 1 and S_28 = 1 and S_13 = 1; otherwise 0
   inputs: PAK3 [cytosol] (activates), PKC [cytosol] (activates), Ras [cytosol] (activates)
   PAK3, PKC, and Ras are all required for activation of Raf [1].
- CyclinD [cytosol]: level 1 if S_52 = 1 or S_32 = 1; otherwise 0
   inputs: Elk1 [cytosol] (activates), ATF2 [cytosol] (activates)
   ATF2 or Elk1 can activate CyclinD [1].
- Mkk6 [cytosol]: level 1 if S_6 = 1; otherwise 0
   inputs: MLK3 [cytosol] (activates)
   MLK3 activates MKK6 [1].
- p38 [cytosol]: level 1 if S_33 = 1 or S_66 = 1 and S_44 = 1 and not (S_39 = 1); otherwise 0
   inputs: DUSP1 [extracellular] (inhibits), PAK1 [cytosol] (activates), Mkk3 [cytosol] (activates), Mkk6 [cytosol] (activates)
   Mkk3 activates p38 in conjunction Mkk6. Alternately, PAK1 can activate p38. DUSP1 is an inactivator of p38 and is dominant over Mkk3 [1].
- cJUN [cytosol]: level 1 if S_59 = 1 and S_45 = 1; otherwise 0
   inputs: p38 [cytosol] (activates), JNK [cytosol] (activates)
   JNK and p38 are required for cJun activation [1].
- AP1 [cytosol]: level 1 if S_60 = 1 and S_46 = 1; otherwise 0
   inputs: cJUN [cytosol] (activates), cFOS [cytosol] (activates)
   cFOS and cJUN are both required to activate AP1 [1].
- Erk [cytosol]: level 1 if S_64 = 1; otherwise 0
   inputs: Mek [cytosol] (activates)
   Mek activates Erk [1].
- CellMigration [cytosol]: level 1 if S_8 = 1 and S_20 = 1 and S_3 = 1 and S_40 = 1; otherwise 0
   inputs: CTGF [cytosol] (activates), PTGS2 [cytosol] (activates), CCL20 [cytosol] (activates), IL8 [cytosol] (activates)
   CCL20, CTGF, IL8 and PTGS2 are all required for cell migration to occur [1].
- PI3K [cytosol]: level 1 if S_4 = 1 and S_16 = 1 or S_36 = 1; otherwise 0
   inputs: EGFR [cytosol] (activates), Fak [cytosol] (activates), MET [cytosol] (activates)
   EGFR and FAK can jointly activate PI3K. Alternately, MET can activate PI3K [1].
- Elk1 [cytosol]: level 1 if S_59 = 1 or S_48 = 1; otherwise 0
   inputs: Erk [cytosol] (activates), JNK [cytosol] (activates)
   Erk or JNK can activate Elk1 [1].
- DOCK180 [cytosol]: level 1 if S_30 = 1; otherwise 0
   inputs: CRKL [cytosol] (activates)
   CRKL activates DOCK 180 [1,2].
- Ras [cytosol]: level 1 if S_38 = 1; otherwise 0
   inputs: SOS [cytosol] (activates)
- Shc [cytosol]: level 1 if S_36 = 1 or S_16 = 1 or S_4 = 1; otherwise 0
   inputs: EGFR [cytosol] (activates), Fak [cytosol] (activates), MET [cytosol] (activates)
   EGFR, Fak, or MET can each activate Shc [1].
- Mekk7 [cytosol]: level 1 if S_15 = 1; otherwise 0
   inputs: Mekk1 [cytosol] (activates)
   Mekk1 activates Mekk7 [1].
- cMYC [cytosol]: level 1 if S_48 = 1; otherwise 0
   inputs: Erk [cytosol] (activates)
   Erk activates cMYC [1].
- ETS [cytosol]: level 1 if S_48 = 1; otherwise 0
   inputs: Erk [cytosol] (activates)
   Erk activates ETS [1].
- JNK [cytosol]: level 1 if S_56 = 1 and S_11 = 1 or S_26 = 1; otherwise 0
   inputs: Mkk4 [cytosol] (activates), PAK2 [cytosol] (activates), Mekk7 [cytosol] (activates)
   PAK2 can activate JNK or Mekk7 can activate JNK in conjunction with Mkk4 [1,2,3].
- cFOS [cytosol]: level 1 if S_48 = 1; otherwise 0
   inputs: Erk [cytosol] (activates)
   Erk activates cFos [1].
- CDKN1A [cytosol]: level 1 if S_22 = 1; otherwise 0
   inputs: STAT3 [cytosol] (activates)
   STAT3 activates CDKN1A [1].
- Rap1 [cytosol]: level 1 if S_63 = 1; otherwise 0
   inputs: C3G [cytosol] (activates)
- C3G [cytosol]: level 1 if S_30 = 1; otherwise 0
   inputs: CRKL [cytosol] (activates)
   CRKL activates C3G [1].
- Mek [cytosol]: level 1 if S_15 = 1 or S_42 = 1; otherwise 0
   inputs: Mekk1 [cytosol] (activates), Raf [cytosol] (activates)
   Raf or Mekk1 can each activate Mek [1].
- MMP1_10 [cytosol]: level 1 if S_23 = 1; otherwise 0
   inputs: Plasmin [cytosol] (activates)
   Plasmin activates MMP1/10 [1].
- Mkk3 [cytosol]: level 1 if S_6 = 1; otherwise 0
   inputs: MLK3 [cytosol] (activates)
   MLK3 activates MKK3 [1].
- EGR1 [cytosol]: level 1 if S_48 = 1; otherwise 0
   inputs: Erk [cytosol] (activates)
   Erk activates EGR1 [1].